Enzyme: ENPEP
Organism: Homo sapiens
Modification: cleavage
Protein name: Glutamyl aminopeptidase

Substrates and sites (the sources may list a subunit or partner of the modifying enzyme):
1. CCK: Asp96 [HPRD; PMID 8804068]